Establishing the pre-placodal region and breaking it into placodes with distinct identities
Establishing the pre-placodal region and breaking it into placodes with distinct identities. Jean-Pierre Saint-Jeannet, et al. Dev Biol. ;389(1):13-27. PMC3985045, F3

Diagram illustrating the signaling pathways involved in the specification of the PPR, and the subsequent step-wise induction of sensory placodes with distinct identities. The arrows indicate whether a signaling pathway is activated (↑) or inhibited (↓). BMP, bone morphogenetic protein; FGF, fibroblast growth factor; NOC, nociceptin; PDGF, platelet derived growth factor; RA, retinoic acid; SHH, sonic hedgehog; STT, somatostatin. Anterior is to the left and posterior to the right.
